Regulon: HexR regulon
Organism: Burkholderia cepacia AMMD
Source: RegPrecise 3
Regulator type: Transcription factor
Regulation mode: repressor (activator)
Size: 6 genes in 3 operons
Method: comparative genomics reconstruction; positions are relative to the first gene's start codon
Biological process: Central carbohydrate metabolism
Effector: 2-keto-3-deoxy-6-phosphogluconate
Regulator family: RpiR
Regulator locus tag: Bamb_0554
Regulog: HexR - Burkholderia

Regulated operons:
- hexR. Sites: TAGTAGAAAAACTACAT at -210 (score 5.5); ATGTAGATTTTCTACAA at -67 (score 5.8). Genes: hexR (Bamb_0554): Central carbohydrate metabolism transcription regulator HexR, RpiR family.
- zwf-pgl-glk. Site: TTGTAGTTAAACTACAA at -83 (score 5.7). Genes: zwf (Bamb_0827): Glucose-6-phosphate 1-dehydrogenase (EC 1.1.1.49); pgl (Bamb_0826): 6-phosphogluconolactonase (EC 3.1.1.31), eukaryotic type; glk (Bamb_0825): Glucokinase (EC 2.7.1.2) / HTH-type transcriptional regulator HexR.
- edd-eda. Sites: TTGTAGAAAATCTACAT at -242 (score 5.8); ATGTAGTTTTTCTACTA at -99 (score 5.5). Genes: edd (Bamb_0555): Phosphogluconate dehydratase (EC 4.2.1.12); eda (Bamb_0556): 2-dehydro-3-deoxyphosphogluconate aldolase (EC 4.1.2.14).
